L-serine biosynthesis in Yersinia pseudotuberculosis serotype IB (strain PB1/+)

Class: Amino-acid biosynthesis

Sub-pathway: L-serine from 3-phospho-D-glycerate
Step 2 of 3: Phosphoserine aminotransferase, gene serC (YPTS_1515), UniProt B2KA22, EC 2.6.1.52
  O-phospho-L-serine + 2-oxoglutarate = 3-phosphooxypyruvate + L-glutamate [RHEA:14329]
  4-(phosphooxy)-L-threonine + 2-oxoglutarate = (R)-3-hydroxy-2-oxo-4-phosphooxybutanoate + L-glutamate [RHEA:16573]
  Cofactors: pyridoxal 5'-phosphate
  Location: Cytoplasm
  Function: Catalyzes the reversible conversion of 3-phosphohydroxypyruvate to phosphoserine and of 3-hydroxy-2-oxo-4-phosphonooxybutanoate to phosphohydroxythreonine.
  Evidence for the pathway: by sequence model
